Organism: Mus musculus
Source: PhosphoSitePlus regulatory sites

Modified sites with a known effect (2):
- Y881 phosphorylation: YREGYNVyGTESVKI | process: neural plasticity | PMID 32071234
- S885 phosphorylation: YNVYGTEsVKI____ | process: neural plasticity | PMID 32071234

Protein: Gria3 (glutamate receptor, ionotropic, AMPA3 (alpha 3))
Protein type: Channel, ligand-gated; Membrane protein, integral; Membrane protein, multi-pass
UniProt: Q9Z2W9
